Pathway figure: CANCER: When restriction is good
Paper: CANCER: When restriction is good. Anne Brunet. Nature. 2009 Apr 9;458(7239):713. PMC2822621, F1
Possible Homo sapiens genes, matched automatically to the figure's text: PIK3R5, PIK3R6, PIK3R3, PIK3CG, FOXO3, FOXO4, PIK3CB, PIK3CD, PIK3CA, FOXO1, FOXO6, PIK3R4

Caption: Activation of cell-surface receptors by insulin triggers a signalling cascade in the cell that is mediated by the enzyme PI3K and subsequently by FOXO transcription factors. Kalaany and Sabatini find that dietary restriction reduces the activity of this pathway in some tumour cells, thereby enhancing cell death and reducing tumour size. However, tumours in which this pathway is constitutively active — owing to mutations in PI3K or in the PTEN enzyme, which normally counteracts PI3K — are resistant to the beneficial effects of dietary restriction.
